Regulator: MEF2D
Type: protein
Organism: Homo sapiens
Identifier: Q14814
Protein name: Myocyte-specific enhancer factor 2D

Targets:
1. MEF2D up-regulates ASH2L (indirect). PMID 18026121
2. MEF2D is a component of Myog/SWI/SNF complex (complex). PMID 17194702
3. MEF2D increases the expression of DES by transcriptional regulation. PMID 25653159
4. MEF2D increases the expression of MYF6 by transcriptional regulation. PMID 7739551
5. MEF2D increases the expression of MYH1 by transcriptional regulation. PMID 15728583
6. MEF2D increases the expression of MYH10 by transcriptional regulation. PMID 15728583
7. MEF2D increases the expression of MYH2 by transcriptional regulation. PMID 15728583
8. MEF2D increases the expression of MYH7 by transcriptional regulation (indirect). PMID 17111365